Reaction: CPD-20235 (MNXM1091469) + CO2 (MNXM13) = Coelenterazines (MNXM1101041) + O2 (MNXM735438)
Mass and charge balanced.

The same reaction in each source database:
- ModelSEED: O2 + Coelenterazines = CO2 + CPD-20235

Names: Renilla-type luciferase
EC numbers: 1.13.12.5 (Renilla-type luciferase)
Source identifiers: ModelSEED rxn44526
MetaNetX MNXR185778
